hsa-miR-1181
Homo sapiens, miRTarBase

Content: experimentally tested microRNA to target interactions; genes are those of the organism named

Repressed targets with strong evidence (2):
- SOX2 (SRY-box transcription factor 2): Flow, Immunoprecipitaion, Luciferase reporter assay, qRT-PCR, Western blot (site gagcuagucuccaagcgacga, GAGCUAGUCUCCAAGCGUUUA); PMID 25444909
- STAT3 (signal transducer and activator of transcription 3): Flow, Immunoprecipitaion, Luciferase reporter assay, qRT-PCR, Western blot (site ACUAUGGGGCCCCAGCGACGU, ACUAUGGGGCCCCAGCGUUUU); PMID 25444909

Weak evidence from HITS-CLIP, PMID 23824327 (1):
PRLR

Weak evidence from PAR-CLIP, PMID 23592263 (2):
- FOXP1 (forkhead box P1)
- NKX2-2 (NK2 homeobox 2)
